Caption: Sulfur metabolism in B. aurantiacum. The BL numbers for B. aurantiacum genes correspond to those of Agmial (http://genome.jouy.inra.fr/∼vloux/publications/forquin08/) (). A systematic search for E. coli, B. subtilis, C. glutamicum, and M. tuberculosis genes involved in sulfur metabolism was performed. The high-GC-content Gram-positive bacteria C. glutamicum and M. tuberculosis are phylogenetically related to Brevibacterium strains (, ). The genes were renamed according to B. subtilis and C. glutamicum orthologues. “?” indicates a step or a pathway for which the gene proposed remains to be more clearly identified. (A) Transport of sulfur compounds. Methionine transporters (MetNIQ, MetPS), cyst(e)ine transporters (BL1249 to BL1251, BL1293 to BL1296), sulfate transporters and sulfonate transporters are indicated. (B) Central sulfur metabolism. ATP sulfurylase, cysDN; APS reductase, cysH; sulfite reductase, cysJI; serine O-acetyltransferase, cysE; OAS thiol-lyase, cysK; homoserine dehydrogenase, hom; homoserine acetyl-transferase, metX; OAH thiol-lyase, metY; cystathionine β-lyase, aecD; cystathionine γ-synthase, metB; methionine synthase, metE1-3; methionine γ-lyase, mgl; SAM synthetase, metK; SAH hydrolase, sahH; alkanesulfonate monooxygenase, ssuD1-2; flavin mononucleotide (FMN) reductase, ssuI; FMNH2-dependent alkanesulfonate monooxygenase, seuA; electron transfer flavoprotein, fixA; glycosyltransferase, mshA; MSH deacetylase, mshB; MSH ligase, mshC; MSH synthase, mshD; MSH disulfide reductase, mtr; NAD/mycothiol-dependent formaldehyde dehydrogenase/nitrosothiol reductase, mscR; MSH-S-conjugate amidase, mca; Ac-CoA, acetyl coenzyme A; APS, adenylyl sulfate; PPi, diphosphate; OAS, O-acetylserine; OAH, O-acetylhomoserine; MSH, mycothiol; MSSM, mycothiol disulfide; GlcN-INS, glucoaminonylinositol; THF, tetrahydrofolate; SAM, S-adenosylmethionine; SAH, S-adenosylhomocysteine; α-KB, α-ketobutyrate.
Paper: Global Regulation of the Response to Sulfur Availability in the Cheese-Related Bacterium Brevibacterium aurantiacum  . Marie-Pierre Forquin, et al. Appl Environ Microbiol. 2011 Feb;77(4):1449-1459. PMC3067248, F1
Pathway figure: Sulfur metabolism in B
